Curated chemical-gene interactions, Comparative Toxicogenomics Database (part 2 of 2)
Organism: Rattus norvegicus

- U 0126 inhibits the reaction [[alpha-Amino-3-hydroxy-5-methyl-4-isoxazolepropionic Acid co-treated with aniracetam] inhibits the reaction [the compound results in decreased cellular metabolic process]], in Cerebellum, Neurons, Cells, Cultured (PMID 15287886)
- Clomipramine inhibits the reaction [[the compound co-treated with malic acid] results in increased cellular respiration], in Liver, Mitochondria (PMID 37217012)
- [the compound co-treated with malic acid] results in increased cellular respiration, in Liver, Mitochondria (PMID 37217012)
- [Myristic Acid co-treated with the compound co-treated with Adenosine Diphosphate] results in decreased cellular respiration, in Muscle, Skeletal, Mitochondria (PMID 31629068)
- [Myristic Acid co-treated with the compound co-treated with Carbonyl Cyanide m-Chlorophenyl Hydrazone] results in decreased cellular respiration, in Muscle, Skeletal, Mitochondria (PMID 31629068)
- [Myristic Acid co-treated with the compound co-treated with malic acid co-treated with Adenosine Diphosphate] results in decreased cellular respiration, in Muscle, Skeletal, Mitochondria (PMID 31629068)
- [Myristic Acid co-treated with the compound co-treated with malic acid co-treated with Carbonyl Cyanide m-Chlorophenyl Hydrazone] results in decreased cellular respiration, in Muscle, Skeletal, Mitochondria (PMID 31629068)
- [Myristic Acid co-treated with the compound co-treated with malic acid co-treated with oligomycin A] results in increased cellular respiration, in Muscle, Skeletal, Mitochondria (PMID 31629068)
- the compound inhibits the reaction [zolmitriptan inhibits the reaction [Reserpine affects cognition]] (PMID 38229316)
- the compound inhibits the reaction [zolmitriptan inhibits the reaction [[Reserpine results in increased detection of oxidative stress] which results in decreased abundance of Glutathione]], in Brain (PMID 38229316)
- the compound inhibits the reaction [zolmitriptan inhibits the reaction [[Reserpine results in increased detection of oxidative stress] which results in increased abundance of Malondialdehyde]], in Brain (PMID 38229316)
- the compound inhibits the reaction [zolmitriptan inhibits the reaction [Reserpine affects drinking behavior]] (PMID 38229316)
- cycloheterophyllin inhibits the reaction [the compound results in increased excitatory postsynaptic potential], in Hippocampus (PMID 31264847)
- the compound results in increased excitatory postsynaptic potential, in Hippocampus (PMID 31264847)
- the compound inhibits the reaction [zolmitriptan inhibits the reaction [Reserpine affects feeding behavior]] (PMID 38229316)
- [the compound results in increased negative regulation of mitotic cell cycle] which results in increased G2/M transition of mitotic cell cycle, in Schwann Cells (PMID 25797319)
- [Kainic Acid results in increased glutamate biosynthetic process] which results in increased abundance of the compound, in PC12 Cells, Neurons (PMID 31430510)
- N-(oxo-5,6-dihydrophenanthridin-2-yl)-N,N-dimethylacetamide hydrochloride inhibits the reaction [[Streptozocin results in increased glutamate biosynthetic process] which results in increased abundance of the compound], in Sciatic Nerve (PMID 15298348)
- oridonin inhibits the reaction [[Kainic Acid results in increased glutamate biosynthetic process] which results in increased abundance of the compound], in PC12 Cells, Neurons (PMID 31430510)
- [Streptozocin results in increased glutamate biosynthetic process] which results in increased abundance of the compound, in Sciatic Nerve (PMID 15298348)
- [Aconitine affects glutamate metabolic process] which results in decreased abundance of the compound, in Heart (PMID 33236894)
- [AGT protein affects glutamate metabolic process] which results in increased abundance of the compound, in Paraventricular Hypothalamic Nucleus (PMID 33872574)
- [[AGT protein co-treated with astressin] affects glutamate metabolic process] which results in increased abundance of the compound, in Paraventricular Hypothalamic Nucleus (PMID 33872574)
- [bisphenol A affects glutamate metabolic process] which results in increased abundance of the compound, in Prefrontal Cortex (PMID 34434659)
- [bisphenol A affects glutamate metabolic process] which results in increased abundance of the compound, in Hippocampus (PMID 34434659)
- [Caffeine results in increased glutamate metabolic process] which results in decreased abundance of the compound, in Fetus, Hippocampus (PMID 35917217)
- [Dexamethasone affects glutamate metabolic process] which results in decreased abundance of the compound, in Hypothalamus (PMID 32445661)
- [Dexamethasone affects glutamate metabolic process] which results in increased abundance of the compound, in Hippocampus (PMID 32494933)
- [Dexamethasone affects glutamate metabolic process] which results in increased abundance of the compound, in Fetus, Hippocampus (PMID 32494933)
- [Dexamethasone affects glutamate metabolic process] which results in increased abundance of the compound, in CA1 Region, Hippocampal (PMID 34189720)
- Gallic Acid inhibits the reaction [[Quinolinic Acid results in increased glutamate metabolic process] which results in increased abundance of the compound], in Brain (PMID 29981346)
- [IL1RN protein co-treated with astressin] promotes the reaction [[AGT protein affects glutamate metabolic process] which results in increased abundance of the compound], in Paraventricular Hypothalamic Nucleus (PMID 33872574)
- IL1RN protein promotes the reaction [[AGT protein affects glutamate metabolic process] which results in increased abundance of the compound], in Paraventricular Hypothalamic Nucleus (PMID 33872574)
- [Isoproterenol affects glutamate metabolic process] which results in decreased abundance of the compound, in Heart (PMID 32924446)
- [Lithium Chloride co-treated with Pilocarpine] affects the reaction [[Dexamethasone affects glutamate metabolic process] which results in increased abundance of the compound], in Hippocampus (PMID 32494933)
- [MDMB-4en-PINACA results in decreased glutamate metabolic process] which results in decreased abundance of the compound, in Brain (PMID 36528081)
- Naloxone promotes the reaction [[AGT protein affects glutamate metabolic process] which results in increased abundance of the compound], in Paraventricular Hypothalamic Nucleus (PMID 33872574)
- [Pentylenetetrazole affects glutamate metabolic process] which results in increased abundance of the compound, in Hippocampus (PMID 32653415)
- [Quinolinic Acid results in increased glutamate metabolic process] which results in increased abundance of the compound, in Brain (PMID 29981346)
- Saponins inhibits the reaction [[bisphenol A affects glutamate metabolic process] which results in increased abundance of the compound], in Prefrontal Cortex (PMID 34434659)
- Saponins inhibits the reaction [[bisphenol A affects glutamate metabolic process] which results in increased abundance of the compound], in Hippocampus (PMID 34434659)
- Sitagliptin Phosphate inhibits the reaction [[Pentylenetetrazole affects glutamate metabolic process] which results in increased abundance of the compound], in Hippocampus (PMID 32653415)
- syringic acid inhibits the reaction [[Valproic Acid affects glutamate metabolic process] which results in increased abundance of the compound], in Cerebral Cortex (PMID 37357844)
- syringic acid inhibits the reaction [[Valproic Acid affects glutamate metabolic process] which results in increased abundance of the compound], in Cerebellum (PMID 37357844)
- syringic acid inhibits the reaction [[Valproic Acid affects glutamate metabolic process] which results in increased abundance of the compound], in Hippocampus (PMID 37357844)
- Telmisartan inhibits the reaction [[AGT protein affects glutamate metabolic process] which results in increased abundance of the compound], in Paraventricular Hypothalamic Nucleus (PMID 33872574)
- [Valproic Acid affects glutamate metabolic process] which results in increased abundance of the compound, in Cerebral Cortex (PMID 37357844)
- [Valproic Acid affects glutamate metabolic process] which results in increased abundance of the compound, in Cerebellum (PMID 37357844)
- [Valproic Acid affects glutamate metabolic process] which results in increased abundance of the compound, in Hippocampus (PMID 37357844)
- wedelolactone inhibits the reaction [[Quinolinic Acid results in increased glutamate metabolic process] which results in increased abundance of the compound], in Brain (PMID 29981346)
- [methylmercuric chloride affects glutamine metabolic process] which results in increased abundance of the compound, in Cerebral Cortex (PMID 32061141)
- Thioctic Acid inhibits the reaction [[methylmercuric chloride affects glutamine metabolic process] which results in increased abundance of the compound], in Cerebral Cortex (PMID 32061141)
- Dizocilpine Maleate inhibits the reaction [[the compound affects glutathione metabolic process] which results in decreased abundance of Glutathione], in Cerebral Cortex, Cells, Cultured (PMID 18490855)
- [the compound affects glutathione metabolic process] which results in decreased abundance of Glutathione, in Cerebral Cortex, Cells, Cultured (PMID 18490855)
- schizandrin inhibits the reaction [[the compound affects glutathione metabolic process] which results in decreased abundance of Glutathione], in Cerebral Cortex, Cells, Cultured (PMID 18490855)
- [3-hydroxyaspartic acid affects L-glutamate import] which results in decreased import of the compound, in Astrocytes, Cells, Cultured (PMID 21748807)
- [deoxynivalenol affects L-glutamate import] which results in decreased import of the compound, in Astrocytes, Cells, Cultured (PMID 21748807)
- [dihydrokainic acid affects L-glutamate import] which affects the uptake of the compound, in Astrocytes, Cells, Cultured (PMID 21748807)
- [Paraquat affects L-glutamate import] which results in decreased import of the compound, in Hippocampus (PMID 34048864)
- [pyrrolidine-2,4-dicarboxylic acid affects L-glutamate import] which results in decreased import of the compound, in Astrocytes, Cells, Cultured (PMID 21748807)
- Dizocilpine Maleate inhibits the reaction [[the compound results in increased membrane lipid catabolic process] which results in increased abundance of Malondialdehyde], in Cerebral Cortex, Cells, Cultured (PMID 18490855)
- [the compound results in increased membrane lipid catabolic process] which results in increased abundance of Malondialdehyde, in Cerebral Cortex, Cells, Cultured (PMID 18490855)
- schizandrin inhibits the reaction [[the compound results in increased membrane lipid catabolic process] which results in increased abundance of Malondialdehyde], in Cerebral Cortex, Cells, Cultured (PMID 18490855)
- Cyclosporine inhibits the reaction [[Myristic Acid co-treated with the compound co-treated with malic acid] affects mitochondrial calcium ion homeostasis], in Muscle, Skeletal, Mitochondria (PMID 31629068)
- [Myristic Acid co-treated with the compound co-treated with malic acid] affects mitochondrial calcium ion homeostasis, in Muscle, Skeletal, Mitochondria (PMID 31629068)
- the compound inhibits the reaction [zolmitriptan inhibits the reaction [Reserpine affects motor behavior]] (PMID 38229316)
- 2-(4-morpholinyl)-8-phenyl-4H-1-benzopyran-4-one inhibits the reaction [Memantine analog inhibits the reaction [the compound results in increased negative regulation of cell population proliferation]], in Cerebellum, Neurons, Cells, Cultured (PMID 32092300)
- 2-(4-morpholinyl)-8-phenyl-4H-1-benzopyran-4-one inhibits the reaction [Memantine inhibits the reaction [the compound results in increased negative regulation of cell population proliferation]], in Cerebellum, Neurons, Cells, Cultured (PMID 32092300)
- the compound results in increased negative regulation of cell population proliferation, in Cerebellum, Neurons, Cells, Cultured (PMID 32092300)
- the compound results in increased negative regulation of cell population proliferation, in Cerebral Cortex, Neurons (PMID 35028790)
- Memantine analog inhibits the reaction [the compound results in increased negative regulation of cell population proliferation], in Cerebellum, Neurons, Cells, Cultured (PMID 32092300)
- Memantine inhibits the reaction [the compound results in increased negative regulation of cell population proliferation], in Cerebellum, Neurons, Cells, Cultured (PMID 32092300)
- shikonin inhibits the reaction [the compound results in increased negative regulation of cell population proliferation], in Cerebral Cortex, Neurons (PMID 35028790)
- Dizocilpine Maleate inhibits the reaction [the compound results in increased negative regulation of mitochondrial membrane potential], in Cerebral Cortex, Cells, Cultured (PMID 18490855)
- the compound results in increased negative regulation of mitochondrial membrane potential, in Cerebral Cortex, Cells, Cultured (PMID 18490855)
- schizandrin inhibits the reaction [the compound results in increased negative regulation of mitochondrial membrane potential], in Cerebral Cortex, Cells, Cultured (PMID 18490855)
- the compound results in increased negative regulation of mitotic cell cycle, in Schwann Cells (PMID 25797319)
- the compound results in increased neuron death, in Embryo, Mammalian, Hippocampus, Neurons (PMID 7870303)
- [BESEB CDRI-08 affects neurotransmitter biosynthetic process] which results in increased abundance of the compound, in Hippocampus (PMID 21735137)
- Apigenin inhibits the reaction [[Methylmercury Compounds affects neurotransmitter metabolic process] which results in increased abundance of the compound], in Brain (PMID 35373622)
- [methylmercuric chloride affects neurotransmitter metabolic process] which results in increased abundance of the compound, in Feces (PMID 31918252)
- [Methylmercury Compounds affects neurotransmitter metabolic process] which results in increased abundance of the compound, in Brain (PMID 35373622)
- [propionic acid affects neurotransmitter metabolic process] which results in increased abundance of the compound, in Brain (PMID 33906504)
- purmorphamine inhibits the reaction [[propionic acid affects neurotransmitter metabolic process] which results in increased abundance of the compound], in Brain (PMID 33906504)
- Dizocilpine Maleate inhibits the reaction [the compound results in increased positive regulation of apoptotic process], in Cerebral Cortex, Cells, Cultured (PMID 18490855)
- the compound results in increased positive regulation of apoptotic process, in Cerebellum, Neurons, Cells, Cultured (PMID 32092300)
- the compound results in increased positive regulation of apoptotic process, in Cerebral Cortex, Cells, Cultured (PMID 18490855)
- Memantine analog inhibits the reaction [the compound results in increased positive regulation of apoptotic process], in Cerebellum, Neurons, Cells, Cultured (PMID 32092300)
- Memantine inhibits the reaction [the compound results in increased positive regulation of apoptotic process], in Cerebellum, Neurons, Cells, Cultured (PMID 32092300)
- [[NGF protein results in increased positive regulation of neuron differentiation] which results in increased susceptibility to the compound] which results in increased positive regulation of apoptotic process, in PC12 Cells (PMID 28470567)
- schizandrin inhibits the reaction [the compound results in increased positive regulation of apoptotic process], in Cerebral Cortex, Cells, Cultured (PMID 18490855)
- Dizocilpine Maleate inhibits the reaction [the compound results in increased positive regulation of calcium ion import], in Cerebral Cortex, Cells, Cultured (PMID 18490855)
- the compound results in increased positive regulation of calcium ion import, in Cerebral Cortex, Cells, Cultured (PMID 18490855)
- schizandrin inhibits the reaction [the compound results in increased positive regulation of calcium ion import], in Cerebral Cortex, Cells, Cultured (PMID 18490855)
- the compound results in increased positive regulation of cytosolic calcium ion concentration, in Cerebellum, Neurons, Cells, Cultured (PMID 32092300)
- Memantine analog inhibits the reaction [the compound results in increased positive regulation of cytosolic calcium ion concentration], in Cerebellum, Neurons, Cells, Cultured (PMID 32092300)
- Memantine inhibits the reaction [the compound results in increased positive regulation of cytosolic calcium ion concentration], in Cerebellum, Neurons, Cells, Cultured (PMID 32092300)
- 2-Amino-5-phosphonovalerate inhibits the reaction [the compound results in increased positive regulation of glutamate receptor signaling pathway], in Cerebral Cortex, Cell Membrane (PMID 30769291)
- the compound results in increased positive regulation of glutamate receptor signaling pathway, in Cerebral Cortex, Cell Membrane (PMID 30769291)
- 6-Cyano-7-nitroquinoxaline-2,3-dione inhibits the reaction [the compound results in increased positive regulation of membrane depolarization], in Cerebellar Cortex, Neurons (PMID 30769291)
- the compound results in increased positive regulation of neuronal action potential, in Embryo, Mammalian, Hippocampus, Neurons, Cells, Cultured (PMID 34536444)
- the compound results in increased positive regulation of neuron apoptotic process, in Cerebral Cortex, Neurons (PMID 35028790)
- shikonin inhibits the reaction [the compound results in increased positive regulation of neuron apoptotic process], in Cerebral Cortex, Neurons (PMID 35028790)
- 3-(2-carboxypiperazin-4-yl)propyl-1-phosphonic acid inhibits the reaction [[the compound co-treated with Glycine] results in increased positive regulation of neuron death], in Cerebellar Cortex, Neurons, Cells, Cultured (PMID 33027616)
- 3-(2-carboxypiperazin-4-yl)propyl-1-phosphonic acid inhibits the reaction [perfluorooctane sulfonic acid promotes the reaction [[the compound co-treated with Glycine] results in increased positive regulation of neuron death]], in Cerebellar Cortex, Neurons, Cells, Cultured (PMID 33027616)
- [the compound co-treated with Glycine] results in increased positive regulation of neuron death, in Cerebellar Cortex, Neurons, Cells, Cultured (PMID 33027616)
- the compound results in increased positive regulation of neuron death, in CA1 Region, Hippocampal (PMID 22639866)
- perfluorooctane sulfonic acid promotes the reaction [[the compound co-treated with Glycine] results in increased positive regulation of neuron death], in Cerebellar Cortex, Neurons, Cells, Cultured (PMID 33027616)
- perfluorooctanoic acid promotes the reaction [[the compound co-treated with Glycine] results in increased positive regulation of neuron death], in Cerebellar Cortex, Neurons, Cells, Cultured (PMID 33027616)
- [NGF protein results in increased positive regulation of neuron differentiation] which results in increased susceptibility to the compound, in PC12 Cells (PMID 28470567)
- Dizocilpine Maleate inhibits the reaction [the compound results in increased positive regulation of nitric oxide biosynthetic process], in Cerebral Cortex, Cells, Cultured (PMID 18490855)
- the compound results in increased positive regulation of nitric oxide biosynthetic process, in Cerebral Cortex, Cells, Cultured (PMID 18490855)
- schizandrin inhibits the reaction [the compound results in increased positive regulation of nitric oxide biosynthetic process], in Cerebral Cortex, Cells, Cultured (PMID 18490855)
- the compound results in increased positive regulation of reactive oxygen species biosynthetic process, in PC12 Cells (PMID 28470567)
- Dizocilpine Maleate inhibits the reaction [the compound results in increased positive regulation of release of cytochrome c from mitochondria], in Cerebral Cortex, Cells, Cultured (PMID 18490855)
- the compound results in increased positive regulation of release of cytochrome c from mitochondria, in Cerebral Cortex, Cells, Cultured (PMID 18490855)
- schizandrin inhibits the reaction [the compound results in increased positive regulation of release of cytochrome c from mitochondria], in Cerebral Cortex, Cells, Cultured (PMID 18490855)
- the compound results in increased positive regulation of response to endoplasmic reticulum stress, in Cerebral Cortex, Neurons (PMID 35028790)
- shikonin inhibits the reaction [the compound results in increased positive regulation of response to endoplasmic reticulum stress], in Cerebral Cortex, Neurons (PMID 35028790)
- the compound results in increased protein localization to mitochondrion, in Cerebral Cortex, Neurons (PMID 35028790)
- [the compound results in increased protein localization to mitochondrion] which affects the localization of BAX protein, in Cerebral Cortex, Neurons (PMID 35028790)
- shikonin inhibits the reaction [the compound results in increased protein localization to mitochondrion], in Cerebral Cortex, Neurons (PMID 35028790)
- shikonin inhibits the reaction [[the compound results in increased protein localization to mitochondrion] which affects the localization of BAX protein], in Cerebral Cortex, Neurons (PMID 35028790)
- Dizocilpine Maleate inhibits the reaction [[the compound affects reactive oxygen species metabolic process] which results in increased abundance of Reactive Oxygen Species], in Cerebral Cortex, Cells, Cultured (PMID 18490855)
- [the compound affects reactive oxygen species metabolic process] which results in increased abundance of Reactive Oxygen Species, in Cerebral Cortex, Cells, Cultured (PMID 18490855)
- schizandrin inhibits the reaction [[the compound affects reactive oxygen species metabolic process] which results in increased abundance of Reactive Oxygen Species], in Cerebral Cortex, Cells, Cultured (PMID 18490855)
- [Cisplatin affects regulation of metabolic process] which results in increased abundance of the compound, in Urine (PMID 31926187)
- [Copper Sulfate affects regulation of metabolic process] which results in decreased abundance of the compound, in Feces (PMID 32027963)
- Calcium promotes the reaction [[Myristic Acid co-treated with the compound co-treated with malic acid] affects regulation of mitochondrial membrane potential], in Muscle, Skeletal, Mitochondria (PMID 31629068)
- carboxyatractyloside inhibits the reaction [[Myristic Acid co-treated with the compound co-treated with malic acid] affects regulation of mitochondrial membrane potential], in Muscle, Skeletal, Mitochondria (PMID 31629068)
- Clomipramine affects the reaction [the compound affects regulation of mitochondrial membrane potential], in Liver, Mitochondria (PMID 37217012)
- [Cyclosporine co-treated with Adenosine Diphosphate] inhibits the reaction [Calcium promotes the reaction [[Myristic Acid co-treated with the compound co-treated with malic acid] affects regulation of mitochondrial membrane potential]], in Muscle, Skeletal, Mitochondria (PMID 31629068)
- the compound affects regulation of mitochondrial membrane potential, in Liver, Mitochondria (PMID 37217012)
- [Myristic Acid co-treated with the compound co-treated with malic acid] affects regulation of mitochondrial membrane potential, in Muscle, Skeletal, Mitochondria (PMID 31629068)
- Ruthenium Red inhibits the reaction [Calcium promotes the reaction [[Myristic Acid co-treated with the compound co-treated with malic acid] affects regulation of mitochondrial membrane potential]], in Muscle, Skeletal, Mitochondria (PMID 31629068)
- [6-Cyano-7-nitroquinoxaline-2,3-dione co-treated with 2-Amino-5-phosphonovalerate] inhibits the reaction [the compound results in increased synaptic transmission, glutamatergic], in Spinal Cord, Neurons, Cells, Cultured (PMID 39608576)
- the compound results in increased synaptic transmission, glutamatergic, in Spinal Cord, Neurons, Cells, Cultured (PMID 39608576)
- the compound results in decreased trans-synaptic signaling, in Embryo, Mammalian, Hippocampus, Neurons, Cells, Cultured (PMID 34536444)

Compound: Glutamic Acid (MeSH D018698)
